SLC25A12: innate immunity interactions
Curated in InnateDB. Organism: Homo sapiens.

SLC25A12 interacts with SMAD3 (physical association). tandem affinity purification, keratinocyte, keratinocyte cell line, PMID 18729074; affinity chromatography technology, PMID 18729074